MNXR186236: reaction in the MetaNetX namespace

Reaction: 2 alpha-maltotriose (MNXM1104527) = pullulan (MNXM741325) + H2O (WATER)
Not balanced or not checked.
Compounds:
- alpha-maltotriose (MNXM1104527; chebi:27931), C18H32O16, charge 0, SMILES OC[C@H]1O[C@H](O[C@H]2[C@H](O)[C@@H](O)[C@@H](O[C@H]3[C@H](O)[C@@H](O)[C@@H](O)O[C@@H]3CO)O[C@@H]2CO)[C@H](O)[C@@H](O)[C@@H]1O
- pullulan (MNXM741325; metacycM:Pullulans), C54H91O46*, charge 0, SMILES [*]O[C@H]1O[C@H](CO)[C@@H](O[C@H]2O[C@H](CO)[C@@H](O[C@H]3O[C@H](CO[C@H]4O[C@H](CO)[C@@H](O[C@H]5O[C@H](CO)[C@@H](O[C@H]6O[C@H](CO[C@H]7O[C@H](CO)[C@@H](O[C@H]8O[C@H](CO)[C@@H](O[C@H]9O[C@H](CO)[C@@H](O)[C@H](O)[C@H]9O)[C@H](O)[C@H]8O)[C@H](O)[C@H]7O)[C@@H](O)[C@H](O)[C@H]6O)[C@H](O)[C@H]5O)[C@H](O)[C@H]4O)[C@@H](O)[C@H](O)[C@H]3O)[C@H](O)[C@H]2O)[C@H](O)[C@H]1O
- H2O (WATER; mnx:WATER), H2O, charge 0, SMILES [H]O[H]

The same reaction in each source database:
- ModelSEED rxn45321: H2O + Pullulans = 2 Amylotriose
